Ortholog: energy-coupling factor transport system ATP-binding protein
KEGG ortholog K01552
Symbol: ecfA
EC: 7.-.-.-

Functional classification:
KEGG Orthology (KO) > Brite Hierarchies > Protein families: signaling and cellular processes > Transporters
Transporters > ABC transporters, prokaryotic type > Metallic cation, iron-siderophore and vitamin B12 transporters > Energy-coupling factor transporter

Genes in model organisms:
Bacillus subtilis subsp. subtilis 168: thiW
Mycobacterium tuberculosis H37Rv: Rv2326c

Cross-references:
COG: COG1122
TC: 3.A.1.29 3.A.1.30 3.A.1.31 3.A.1.32 3.A.1.33

References:
Schyns G et al. Isolation and characterization of new thiamine-deregulated mutants of Bacillus subtilis. J Bacteriol 187:8127-36 (2005) doi:10.1128/JB.187.23.8127-8136.2005
